SynGO synapse annotation of Cplx2
Organism: Rattus norvegicus
Type: Gene Ontology causal activity model
Rationale: Pre-embedding immuno-EM indicates immunoreactivity for Complexin-2 in dendrites and dendritic spines in different synapse types and brain regions. EM localization indicates that a larger proportion of the protein may be associated to membranes (in comparison to the subcellular fractionation, where most of the synaphins are in the soluble, cytosolic fraction - Referenced to SynGO annotation #577). monoclonal antibodies (mAbs) specific to synaphin 1 (12C5) were generated in the study. No KO control. 31/5/2017 Pim - Authors state: "In the dendrites of immunoreactive neurons, labeling was present along microtubules and the plasma membrane including the postsynaptic densities at the dendritic spines and shafts (Fig. 3B).". Experimental description: Wistar female rats at the age of two months were anesthetized...

Annotated activities:
1. activity of Cplx2 [electron microscopy, immunodetection assay: PMID 10430466]
   occurs in: postsynapse (part of cerebellum) [PMID 10430466]
2. activity of Cplx2 [electron microscopy, immunodetection assay: PMID 10430466]
   occurs in: postsynapse (part of neocortex) [PMID 10430466]

Gene products: Cplx2